Reaction catalysed:
- 3-(4-hydroxyphenyl)pyruvate + O2 = (S)-4-hydroxymandelate + CO2
Rhea reactions: 3-(4-hydroxyphenyl)pyruvate + O2 = (S)-4-hydroxymandelate + CO2 (RHEA:21376)
Cofactors recorded on its proteins: Fe cation (4)
Pathways recorded on its proteins:
- Antibiotic biosynthesis; vancomycin biosynthesis (1)

Swiss-Prot proteins (4 in 4 organisms):
- Amycolatopsis orientalis (Nocardia orientalis): O52791
- Homo sapiens (Human): HPDL (Q96IR7)
- Mus musculus (Mouse): Hpdl (Q8K248)
- Rattus norvegicus (Rat): Hpdl (Q5XIH9)

This is EC 1.13.11.46, 4-hydroxymandelate synthase.
Other names: 4-hydroxyphenylpyruvate dioxygenase II
Class: Oxidoreductases (EC 1.-.-.-) > Acting on single donors with incorporation of molecular oxygen (oxygenases). The oxygen incorporated need not be derived from O2 (EC 1.13.-.-) > With incorporation of two atoms of oxygen (EC 1.13.11.-)
Comments:
- Involved in the biosynthesis of the vancomycin group of glycopeptide antibiotics.
